Sulfonic Acids
Homo sapiens, Comparative Toxicogenomics Database, MeSH D013451

Effects on cell and tissue processes:
- Sulfonic Acids affects alpha-linolenic acid metabolic process, in Serum (PMID 33991873)
- Sulfonic Acids affects arachidonic acid metabolic process, in Serum (PMID 33991873)
- Sulfonic Acids affects L-phenylalanine metabolic process, in Serum (PMID 33991873)
- Sulfonic Acids affects steroid biosynthetic process, in Serum (PMID 33991873)
- Sulfonic Acids affects steroid biosynthetic process, in Fetal Blood (PMID 33991873)
